Organism: Bacillus pumilus (Bacillus mesentericus)

Sub-pathway: 7,8-dihydroneopterin triphosphate from GTP
Step 1 of 1: GTP cyclohydrolase 1, gene folE, UniProt P48063, EC 3.5.4.16
  GTP + H2O = 7,8-dihydroneopterin 3'-triphosphate + formate + H(+) [RHEA:17473]

Pathway: 7,8-dihydroneopterin triphosphate biosynthesis (cofactor biosynthesis) in Bacillus pumilus (Bacillus mesentericus).
